MNXR158687: Enoyl Coenzyme A Hydratase

Reaction: 8 NADH (MNXM10) + 9 acetyl-CoA (MNXM1104266) + 7 FADH2 (MNXM1105762) + 22 H(+) (MNXM1) = 7 FAD (MNXM1364149) + 8 CoA (MNXM727276) + (7Z)-octadecenoyl-CoA (MNXM744519) + 8 NAD(+) (MNXM8) + 8 H2O (WATER)
Mass and charge balanced.
Compounds:
- NADH (MNXM10; chebi:57945), C21H27N7O14P2, charge -2, SMILES NC(=O)C1=CN([C@@H]2O[C@H](COP(=O)([O-])OP(=O)([O-])OC[C@H]3O[C@@H](N4C=NC5=C4N=CN=C5N)[C@H](O)[C@@H]3O)[C@@H](O)[C@H]2O)C=CC1
- acetyl-CoA (MNXM1104266; chebi:57288), C23H34N7O17P3S, charge -4, SMILES CC(=O)SCCNC(=O)CCNC(=O)[C@H](O)C(C)(C)COP(=O)([O-])OP(=O)([O-])OC[C@H]1O[C@@H](N2C=NC3=C2N=CN=C3N)[C@H](O)[C@@H]1OP(=O)([O-])[O-]
- FADH2 (MNXM1105762; chebi:58307), C27H33N9O15P2, charge -2, SMILES CC1=CC2=C(C=C1C)N(C[C@H](O)[C@H](O)[C@H](O)COP(=O)([O-])OP(=O)([O-])OC[C@H]1O[C@@H](N3C=NC4=C3N=CN=C4N)[C@H](O)[C@@H]1O)C1=C(N2)C(=O)NC(=O)N1
- H(+) (MNXM1; mnx:PROTON), H, charge 1, SMILES [H+]
- FAD (MNXM1364149; chebi:57692), C27H33N9O15P2, charge 0, SMILES CC1=CC2=C(C=C1C)N(C[C@H](O)[C@H](O)[C@H](O)COP(=O)(O)OP(=O)(O)OC[C@H]1O[C@@H](N3C=NC4=C3N=CN=C4N)[C@H](O)[C@@H]1O)C1=NC(=O)NC(=O)C1=N2
- CoA (MNXM727276; chebi:57287), C21H32N7O16P3S, charge -4, SMILES CC(C)(COP(=O)([O-])OP(=O)([O-])OC[C@H]1O[C@@H](N2C=NC3=C2N=CN=C3N)[C@H](O)[C@@H]1OP(=O)([O-])[O-])[C@@H](O)C(=O)NCCC(=O)NCCS
- (7Z)-octadecenoyl-CoA (MNXM744519; chebi:152050), C39H64N7O17P3S, charge -4, SMILES CCCCCCCCCC/C=C\CCCCCC(=O)SCCNC(=O)CCNC(=O)[C@H](O)C(C)(C)COP(=O)([O-])OP(=O)([O-])OC[C@H]1O[C@@H](N2C=NC3=C2N=CN=C3N)[C@H](O)[C@@H]1OP(=O)([O-])[O-]
- NAD(+) (MNXM8; chebi:57540), C21H26N7O14P2, charge -1, SMILES NC(=O)C1=CC=C[N+]([C@@H]2O[C@H](COP(=O)([O-])OP(=O)([O-])OC[C@H]3O[C@@H](N4C=NC5=C4N=CN=C5N)[C@H](O)[C@@H]3O)[C@@H](O)[C@H]2O)=C1
- H2O (WATER; mnx:WATER), H2O, charge 0, SMILES [H]O[H]

The same reaction in each source database:
- BiGG HMR_3408 (Enoyl Coenzyme A Hydratase): 9 Acetyl-CoA + 7 Flavin adenine dinucleotide reduced + 8 H+ + 8 Nicotinamide adenine dinucleotide - reduced = 8 Coenzyme A + 7 Flavin adenine dinucleotide oxidized + 8 H2O H2O + 8 Nicotinamide adenine dinucleotide + 7Z-Octadecenoyl Coenzyme A
